# References for The Putative Ductin Channel (Ductin) Family (TC 9.B.16)

Birman, S., F.M. Meunier, B. Lesbats, J.P. Le Caer, J. Rossier, and M. Israël. (1990). A 15 kDa proteolipid found in mediatophore preparations from Torpedo electric organ presents high sequence homology with the bovine chromaffin granule protonophore. FEBS Lett. 261: 303-306.
Bloc, A., V. Bancila, M. Israël, and Y. Dunant. (2000). Reconstitution of mediatophore-supported quantal acetylcholine release. Metab Brain Dis 15: 1-16.
Finbow, M.D., M. Harrison and P. Jones (1995). Ductin - a proton pump component, a gap junction channel and a neurotransmitter release channel. BioEssays 17:247-255.
Jin, D., S. Muramatsu, N. Shimizu, S. Yokoyama, H. Hirai, K. Yamada, H.X. Liu, C. Higashida, M. Hashii, A. Higashida, M. Asano, S. Ohkuma, and H. Higashida. (2012). Dopamine release via the vacuolar ATPase V0 sector c-subunit, confirmed in N18 neuroblastoma cells, results in behavioral recovery in hemiparkinsonian mice. Neurochem Int 61: 907-912.
Tomina, Y. and M. Takahata. (2012). Discrimination learning with light stimuli in restrained American lobster. Behav Brain Res 229: 91-105.